DGAT2 (Homo sapiens): relations recorded in Comparative Toxicogenomics Database
This database curates links between chemicals and genes. Its gene-to-gene pairs are inferred by rule, often only because both genes are linked to the same chemical, so the cited papers may not show a direct effect.

DGAT2 catalyses a step that precedes the step catalysed by AGT [PMID 16003179, 25164810, 25745068]; LPL [PMID 1969408, 11481335, 15910848, 25164810, 25745068]; PPARD [PMID 25164810, 25745068, 29289645].
DGAT2 changes the state of GHRL [PMID 15998659, 25164810, 25745068]; PPY [PMID 15998659, 25164810, 25745068]; PYY [PMID 15998659, 25164810, 25745068].
DGAT2 controls production of triglyceride [PMID 9756920, 11481335, 11672446, 14521909, 15671038, 25164810 and 1 more].
DGAT2 has its expression controlled by ANGPTL4 [PMID 28842503]; INS [PMID 28628672]; NR1I2 [PMID 22790967]; PER1 [PMID 24144995]; PPARA [PMID 19710929].
DGAT2 is affected by 17beta-estradiol [PMID 19484750, 20106945, 22217510, 31352104]; 17beta-hydroxy-5alpha-androstan-3-one [PMID 18801408]; 2,3,7,8-tetrachlorodibenzodioxine [PMID 20106945, 21215274, 21632981, 21846477, 22977169, 26159488 and 3 more]; 3-isobutyl-1-methyl-7H-xanthine [PMID 28628672]; 4,4'-sulfonyldiphenol [PMID 30616060]; 8-Br-cAMP [PMID 22079614]; CGP 52608 [PMID 28238834]; DDE [PMID 38092172]; Diallyl sulfide [PMID 33007364]; GW 4064 [PMID 30611723]; GW 7647 [PMID 30611723]; N-acetyl-L-cysteine [PMID 33007364]; Niacin [PMID 15258194]; Nicotinic acid [PMID 15258194]; O-methyleugenol [PMID 32234424]; Tris(2,3-dibromopropyl) phosphate [PMID 30966736]; U0126 [PMID 25745068]; aflatoxin B1 [PMID 19770486, 20106945, 27153756]; all-trans-retinoic acid [PMID 23724009]; aristolochic acid A [PMID 33212167]; avobenzone [PMID 31016361]; benzene [PMID 19162166]; benzene-1,2,4-triol [PMID 24530881]; benzo[a]pyrene [PMID 19737606, 27901495, 32234424]; beta-naphthoflavone [PMID 19737606].
DGAT2 is affected by bis(2-ethylhexyl) phthalate [PMID 31163220]; bisphenol A [PMID 21786754, 22576693, 28628672, 29723837, 30903817]; bisphenol F [PMID 28628672]; calcitriol [PMID 16002434]; copper(II) sulfate [PMID 19549813]; cyclosporin A [PMID 20106945, 21632981, 23830897, 25224403, 25562108, 27989131 and 1 more]; dexamethasone [PMID 20032058, 25047013, 28628672, 31053639]; dieldrin [PMID 31068361]; endosulfan [PMID 26159488]; ethanol [PMID 18620774, 20637825, 24144995, 24146112, 29317476, 36535314]; farnesol [PMID 30611723]; genistein [PMID 20884965]; hexadecanoic acid [PMID 38092172]; hydrogen peroxide [PMID 23410634, 29317476]; indometacin [PMID 28628672]; iron dichloride [PMID 35984750]; menadione [PMID 20044591, 23410634]; metformin [PMID 36764371]; methotrexate [PMID 17400583]; methyl methanesulfonate [PMID 23649840]; methylmercury chloride [PMID 28001369]; methylmercury compound [PMID 22129749]; nickel atom [PMID 24768652, 25583101]; norethisterone acetate [PMID 22217510]; obeticholic acid [PMID 27939613].
DGAT2 is affected by oleic acid [PMID 30611723, 38092172]; paracetamol [PMID 21420995, 29067470]; perfluorononanoic acid [PMID 32588087]; perfluorooctane-1-sulfonic acid [PMID 21705711, 32588087]; pirinixic acid [PMID 19710929]; quercetin [PMID 21632981]; sodium arsenite [PMID 25155036, 29301061, 29361514, 37956786]; tert-butyl hydroperoxide [PMID 23410634]; testosterone [PMID 33359661]; tetracycline [PMID 25745068]; tributyl phosphate [PMID 30966736]; trichostatin A [PMID 24935251]; triclosan [PMID 30510588, 31714634, 32143076]; triphenyl phosphate [PMID 30966736]; tris(2-butoxyethyl) phosphate [PMID 30966736]; urethane [PMID 28818685]; valproic acid [PMID 15901671, 17292431, 17963808, 23179753, 25716160, 25979313 and 1 more]; vanillic acid [PMID 36764371].
DGAT2 is in a complex with RORA.